# PHO4 regulon

Organism: Saccharomyces cerevisiae S288C
Source: Gene Ontology annotations (SGD)

Activated targets (1):
- PHO5 (S000000297), acid phosphatase PHO5: target of DNA-binding transcription factor activity, mutant phenotype, during or as part of cellular response to phosphate starvation, PMID 2183025; target of positive regulation of transcription by RNA polymerase II, mutant phenotype, during or as part of cellular response to phosphate starvation, PMID 3139496; target of positive regulation of transcription by RNA polymerase II, genetic interaction, during or as part of cellular response to phosphate starvation, PMID 3915785; target of positive regulation of transcription by RNA polymerase II, mutant phenotype, during or as part of cellular response to phosphate starvation, PMID 4616940

Repressed targets (2):
- SNO1 (S000004701), putative pyridoxal 5'-phosphate synthase: target of negative regulation of transcription by RNA polymerase II, direct assay, PMID 18408055
- SNZ1 (S000004702), pyridoxine biosynthesis protein SNZ1: target of negative regulation of transcription by RNA polymerase II, direct assay, PMID 18408055

Regulator gene: S000001930, phosphate-sensing transcription factor PHO4
